Data on one enzyme class from the literature (BRENDA) (part 3 of 9)
Reaction: 17beta-estradiol + NAD(P)+ = estrone + NAD(P)H + H+

Tremblay, M.R.; Boivin, R.P.; Luu-The, V.; Poirier, D. Inhibitors of type 1 17beta-hydroxysteroid dehydrogenase with reduced estrogenic activity: modifications of the positions 3 and 6 of estradiol (2005), J. Enzyme Inhib. Med. Chem., 20, 153-163.
Organisms: Homo sapiens
Natural substrates and products: estrone + NAD(P)H + H+ -> estradiol-17beta + NAD(P)+ (type 1 17beta-hydroxysteroid dehydrogenase plays a critical role in the biosynthesis of estradiol)
Substrates and products: estrone + NADH + H+ -> estradiol-17beta + NAD+
Cofactors: NADH
Inhibitors (-): 6-(hexylsulfanyl)estra-1(10),2,4-triene-3,17beta-diol (30% inhibition at 0.001 mM, reduction of estrone with NADH as cofactor); estrone (92% inhibition at 0.001 mM, IC50: 0.00009 mM); N-butyl-6-[[(6beta,17beta)-17-hydroxyestra-1(10),2,4-trien-6-yl]sulfanyl]-N-methylhexanamide (38% inhibition at 0.001 mM, reduction of estrone with NADH as cofactor); N-butyl-6-[[(6beta,17beta)-3,17-dihydroxyestra-1(10),2,4-trien-6-yl]oxy]-N-methylhexanamide (73% inhibition at 0.001 mM, IC50: 0.0008 mM, reduction of estrone with NADH as cofactor); N-butyl-6-[[(6beta,17beta)-3,17-dihydroxyestra-1(10),2,4-trien-6-yl]sulfanyl]-N-methylhexanamide (92% inhibition at 0.001 mM, IC50: 0.00016 mM, reduction of estrone with NADH as cofactor)
IC50: 0.00009 mM for estrone (92% inhibition at 0.001 mM, IC50: 0.00009 mM); 0.00016 mM for N-butyl-6-[[(6beta,17beta)-3,17-dihydroxyestra-1(10),2,4-trien-6-yl]sulfanyl]-N-methylhexanamide (92% inhibition at 0.001 mM, IC50: 0.00016 mM, reduction of estrone with NADH as cofactor); 0.0008 mM for N-butyl-6-[[(6beta,17beta)-3,17-dihydroxyestra-1(10),2,4-trien-6-yl]oxy]-N-methylhexanamide (73% inhibition at 0.001 mM, IC50: 0.0008 mM, reduction of estrone with NADH as cofactor)
Cloning: HEK-293 cells transfected with human 17beta-HSD1-cDNA
Application: medicine (type 1 17beta-hydroxysteroid dehydrogenase is an interesting biological target for designing drugs for the treatment of estrogen-sensitive diseases such as breast cancer)

Fischer, D.S.; Allan, G.M.; Bubert, C.; Vicker, N.; Smith, A.; Tutill, H.J.; Purohit, A.; Wood, L.; Packham, G.; Mahon, M.F.; Reed, M.J.; Potter, B.V. E-ring modified steroids as novel potent inhibitors of 17beta-hydroxysteroid dehydrogenase type 1 (2005), J. Med. Chem., 48, 5749-5770.
Organisms: Homo sapiens
Substrates and products: estrone + NADPH + H+ -> estradiol-17beta + NADP+
Inhibitors (-): 3-hydroxy-1,3,5(10)-triene-[17,16-c]-(5'-carboxylic acid)-pyrazole (0.01 mM: 32% inhibition); 3-hydroxy-1,3,5(10)-triene-[17,16-c]-(5'-hydroxymethyl)-pyrazole (0.01 mM: 94% inhibition, IC50: 0.00095 mM); 3-hydroxy-1,3,5(10)-triene-[17,16-c]-[5'-(carboxylic acid ethyl ester)]-pyrazole (0.01 mM: 94% inhibition, IC50: 0.00185 mM); 3-hydroxy-estra-1,3,5(10)-triene-[17,16-c]-(1'-isobutyl)-pyrazole (0.01 mM: 77% inhibition); 3-hydroxy-estra-1,3,5(10)-triene-[17,16-c]-(1'-methoxyethyl)-pyrazole (0.01 mM: 95% inhibition, IC50: 0.00053 mM); 3-hydroxy-estra-1,3,5(10)-triene-[17,16-c]-(1'-methyl acetate)-pyrazole (0.01 mM: 95% inhibition, IC50: 0.00092 mM); 3-hydroxy-estra-1,3,5(10)-triene-[17,16-c]-(1'-methyl)-pyrazole (0.01 mM: 94% inhibition, IC50: 0.00275 mM); 3-hydroxy-estra-1,3,5(10)-triene-[17,16-c]-(1'-propionitrile)-pyrazole (0.01 mM: 95% inhibition, IC50: 0.00073 mM); 3-hydroxy-estra-1,3,5(10)-triene-[17,16-c]-(2'-isobutyl)-pyrazole (0.01 mM: 70% inhibition); 3-hydroxy-estra-1,3,5(10)-triene-[17,16-c]-(2'-methoxy-ethyl)-pyrazole (0.01 mM: 83% inhibition); 3-hydroxy-estra-1,3,5(10)-triene-[17,16-c]-(2'-methyl acetate)-pyrazole (0.01 mM: 79% inhibition); 3-hydroxy-estra-1,3,5(10)-triene-[17,16-c]-(2'-methyl)-pyrazole (0.01 mM: 43% inhibition); 3-hydroxy-estra-1,3,5(10)-triene-[17,16-c]-(5'-ethylme-thylcarbamoyl)-pyrazole (0.01 mM: 88% inhibition); 3-hydroxy-estra-1,3,5(10)-triene-[17,16-c]-(5'-isopropylcarbamoyl)-pyrazole (0.01 mM: 57% inhibition); 3-hydroxy-estra-1,3,5(10)-triene-[17,16-c]-(5'-methyl)-pyrazole (0.01 mM: 75% inhibition); 3-hydroxy-estra-1,3,5(10)-triene-[17,16-c]-(5'-methyl-carbamoyl)-pyrazole (0.01 mM: 62% inhibition); 3-hydroxy-estra-1,3,5(10)-triene-[17,16-c]-[5'-(1''-methylpiperazin-4''-ylmethyl)carbamoyl]-pyrazole (0.01 mM: 50% inhibition); 3-hydroxy-estra-1,3,5(10)-triene-[17,16-c]-[5'-(1'-methylpyrrol-2''-ylmethyl)carbamoyl]-pyrazole (0.01 mM: 89% inhibition, IC50: 0.0023 mM); 3-hydroxy-estra-1,3,5(10)-triene-[17,16-c]-[5'-(5''-methylpyrazin-2''-ylmethyl)carbamoyl]-pyrazole (0.01 mM: 80% inhibition); 3-hydroxy-estra-1,3,5(10)-triene-[17,16-c]-[5'-(pyridin-2''-ylmethyl)carbamoyl]-pyrazole (0.01 mM: 93% inhibition, IC50: 0.00088 mM); 3-hydroxy-estra-1,3,5(10)-triene-[17,16-c]-[5'-(pyridin-3''-ylethyl)carbamoyl]-pyrazole (0.01 mM: 99% inhibition, IC50: 0.0003 mM); 3-hydroxy-estra-1,3,5(10)-triene-[17,16-c]-[5'-(pyridin-3''-ylmethyl)carbamoyl]-pyrazole (0.01 mM: 92% inhibition, IC50: 0.00078 mM); 3-hydroxy-estra-1,3,5(10)-triene-[17,16-c]-[5'-(tetrahydrofuran-2''-ylmethyl)carbamoyl]-pyrazole (0.01 mM: 87% inhibition)
IC50: 0.0003 mM for 3-hydroxy-estra-1,3,5(10)-triene-[17,16-c]-[5'-(pyridin-3''-ylethyl)carbamoyl]-pyrazole (0.01 mM: 99% inhibition, IC50: 0.0003 mM); 0.00053 mM for 3-hydroxy-estra-1,3,5(10)-triene-[17,16-c]-(1'-methoxyethyl)-pyrazole (0.01 mM: 95% inhibition, IC50: 0.00053 mM); 0.00073 mM for 3-hydroxy-estra-1,3,5(10)-triene-[17,16-c]-(1'-propionitrile)-pyrazole (0.01 mM: 95% inhibition, IC50: 0.00073 mM); 0.00078 mM for 3-hydroxy-estra-1,3,5(10)-triene-[17,16-c]-[5'-(pyridin-3''-ylmethyl)carbamoyl]-pyrazole (0.01 mM: 92% inhibition, IC50: 0.00078 mM); 0.00088 mM for 3-hydroxy-estra-1,3,5(10)-triene-[17,16-c]-[5'-(pyridin-2''-ylmethyl)carbamoyl]-pyrazole (0.01 mM: 93% inhibition, IC50: 0.00088 mM); 0.00092 mM for 3-hydroxy-estra-1,3,5(10)-triene-[17,16-c]-(1'-methyl acetate)-pyrazole (0.01 mM: 95% inhibition, IC50: 0.00092 mM); 0.00095 mM for 3-hydroxy-1,3,5(10)-triene-[17,16-c]-(5'-hydroxymethyl)-pyrazole (0.01 mM: 94% inhibition, IC50: 0.00095 mM); 0.00185 mM for 3-hydroxy-1,3,5(10)-triene-[17,16-c]-[5'-(carboxylic acid ethyl ester)]-pyrazole (0.01 mM: 94% inhibition, IC50: 0.00185 mM); 0.0023 mM for 3-hydroxy-estra-1,3,5(10)-triene-[17,16-c]-[5'-(1'-methylpyrrol-2''-ylmethyl)carbamoyl]-pyrazole (0.01 mM: 89% inhibition, IC50: 0.0023 mM); 0.00275 mM for 3-hydroxy-estra-1,3,5(10)-triene-[17,16-c]-(1'-methyl)-pyrazole (0.01 mM: 94% inhibition, IC50: 0.00275 mM)
Source tissue: T-47D cell

Poirier, D.; Boivin, R.P.; Tremblay, M.R.; Berube, M.; Qiu, W.; Lin, S.X. Estradiol-adenosine hybrid compounds designed to inhibit type 1 17beta-hydroxysteroid dehydrogenase (2005), J. Med. Chem., 48, 8134-8147.
Organisms: Homo sapiens
Substrates and products: estrone + NADH + H+ -> estradiol-17beta + NAD+
Cofactors: NADH
Inhibitors (-): 5'-O-(10-[3',17'beta-dihydroxy-1',3',5'(10')-estratrien-16'alpha-yl]-decanoyl)adenosine IC50: 140 nM; 5'-O-(11-[3',17'beta-dihydroxy-1',3',5'(10')-estratrien-16'alpha-yl]-undecanoyl) adenosine IC50: 310 nM; 5'-O-(11-[3',17'beta-dihydroxy-1',3',5'(10')-estratrien-16'alpha/beta-yl]-undecanoyl)adenosine IC50: 90 nM; 5'-O-(11-[3',17'beta-dihydroxy-1',3',5'(10')-estratrien-16'beta-yl]-undecanoyl)adenosine IC50: 120 nM; 5'-O-(12-[3',17'beta-(dihydroxy)-1',3',5'(10')-estratrien-16'alpha-yl]-dodecanoyl)adenosine IC50: 1000 nM; 5'-O-(6-[3',17'beta-dihydroxy-1',3',5'(10')-estratrien-16'alpha/beta-yl]-hexanoyl)adenosine IC50: 6900 nM; 5'-O-(7-[3',17'beta-dihydroxy-1',3',5'(10')-estratrien-16'alpha-yl]-heptanoyl)adenosine IC50: 430 nM; 5'-O-(8-[3',17'beta-dihydroxy-1',3',5'(10')-estratrien-16'alpha-yl]-octanoyl)adenosine IC50: 93 nM; 5'-O-(9-[3',17'beta-dihydroxy-1',3',5'(10')-estratrien-16'alpha-yl]-nonanoyl)adenosine IC50: 52 nM; estrone IC50: 600-810 nM, depending on assay method
Source tissue: placenta
IC50 (mM): 0.000052 IC50: 52 nM Homo sapiens 5'-O-(9-[3',17'beta-dihydroxy-1',3',5'(10')-estratrien-16'alpha-yl]-nonanoyl)adenosine 0.00009 IC50: 90 nM Homo sapiens 5'-O-(11-[3',17'beta-dihydroxy-1',3',5'(10')-estratrien-16'alpha/beta-yl]-undecanoyl)adenosine 0.000093 IC50: 93 nM Homo sapiens 5'-O-(8-[3',17'beta-dihydroxy-1',3',5'(10')-estratrien-16'alpha-yl]-octanoyl)adenosine 0.00012 IC50: 120 nM Homo sapiens 5'-O-(11-[3',17'beta-dihydroxy-1',3',5'(10')-estratrien-16'beta-yl]-undecanoyl)adenosine 0.00014 IC50: 140 nM Homo sapiens 5'-O-(10-[3',17'beta-dihydroxy-1',3',5'(10')-estratrien-16'alpha-yl]-decanoyl)adenosine 0.00031 IC50: 310 nM Homo sapiens 5'-O-(11-[3',17'beta-dihydroxy-1',3',5'(10')-estratrien-16'alpha-yl]-undecanoyl) adenosine 0.00043 IC50: 430 nM Homo sapiens 5'-O-(7-[3',17'beta-dihydroxy-1',3',5'(10')-estratrien-16'alpha-yl]-heptanoyl)adenosine 0.0006 0.00081 IC50: 600-810 nM, depending on assay method Homo sapiens estrone 0.001 IC50: 1000 nM Homo sapiens 5'-O-(12-[3',17'beta-(dihydroxy)-1',3',5'(10')-estratrien-16'alpha-yl]-dodecanoyl)adenosine 0.0069 IC50: 6900 nM Homo sapiens 5'-O-(6-[3',17'beta-dihydroxy-1',3',5'(10')-estratrien-16'alpha/beta-yl]-hexanoyl)adenosine

Song, D.; Liu, G.; Luu-The, V.; Zhao, D.; Wang, L.; Zhang, H.; Xueling, G.; Li, S.; Desy, L.; Labrie, F.; Pelletier, G. Expression of aromatase and 17beta-hydroxysteroid dehydrogenase types 1, 7 and 12 in breast cancer. An immunocytochemical study (2006), J. Steroid Biochem. Mol. Biol., 101, 136-144.
Organisms: Homo sapiens
Substrates and products: estrone + NAD(P)H + H+ -> estradiol-17beta + NAD(P)+
Source tissue: breast carcinoma cell (17beta-HSD type 12 in 83% of the breast cancer specimen. The expression of 17beta-HSD type 12 is significantly higher in breast carcinoma specimen than in normal tissues); breast carcinoma cell (17beta-HSD type 7 activity is detected in 47% of the breast cancer specimen); breast carcinoma cell (the 17beta-HSD type 1 can be detected only in one tumor)

Pelletier, G.; Luu-The, V.; Li, S.; Labrie, F. Localization of type 7 17beta-hydroxysteroid dehydrogenase in mouse tissues. In situ hybridization studies (2005), J. Steroid Biochem. Mol. Biol., 93, 49-57.
Organisms: Mus musculus
Substrates and products: estrone + NAD(P)H + H+ -> estradiol-17beta + NAD(P)+
Source tissue: adrenal gland (expression of type 7 17beta-hydroxysteroid dehydrogenase in zona fasciculata and reticularis in the cortex); clitoral gland (type 7 17beta-hydroxysteroid dehydrogenase is expressed in epithelial cells of both acini and small ducts); colon (type 7 17beta-hydroxysteroid dehydrogenase is restricted to epithelial cells of the mucosa); corpus luteum; liver (type 7 17beta-hydroxysteroid dehydrogenase is found in all the hepatocytes); mammary gland (type 7 17beta-hydroxysteroid dehydrogenase is expressed in stromal cells surrounding the duct); ovary (type 7 17beta-hydroxysteroid dehydrogenase is restricted to corpus luteum cells); preputial gland (type 7 17beta-hydroxysteroid dehydrogenase)

Liu, H.; Robert, A.; Luu-The, V. Cloning and characterization of human form 2 type 7 17beta-hydroxysteroid dehydrogenase, a primarily 3beta-keto reductase and estrogen activating and androgen inactivating enzyme (2005), J. Steroid Biochem. Mol. Biol., 94, 173-179.
Organisms: Homo sapiens
Natural substrates and products: 5alpha-dihydrotestosterone + NADP+ -> 5alpha-androstan-3,17-dione + NADPH (the enzyme could play a critical role in estrogen-sensitive cells, since it inactivates 5alpha-dihydrotestosterone that generally shows antagonistic effect in the cells); estrone + NAD(P)H -> estradiol-17beta + NAD(P)+ (the enzyme produces active estradiol for cell proliferation)
Substrates and products: 5alpha-dihydrotestosterone + NADP+ -> 5alpha-androstan-3,17-dione + NADPH; estrone + NAD(P)H + H+ -> estradiol-17beta + NAD(P)+; zymosterone + NAD(P)H -> zymosterol + NAD(P)+
Source tissue: liver; placenta; prostate gland; uterus

Brooks, J.D.; Thompson, L.U. Mammalian lignans and genistein decrease the activities of aromatase and 17beta-hydroxysteroid dehydrogenase in MCF-7 cells (2005), J. Steroid Biochem. Mol. Biol., 94, 461-467.
Organisms: Homo sapiens
Natural substrates and products: estrone + NAD(P)H + H+ -> estradiol + NAD(P)+
Inhibitors (-): enterodiol; enterolactone (0.05 mM, 84% inhibition); genistein (0.05 mM, 59% inhibition); modulation of local synthesis of estradiol is one potential mechanism through which genistein, enterolactone and enterodiol may protect against breast cancer
Source tissue: MCF-7 cell (modulation of local synthesis of estradiol is one potential mechanism through which genistein, enterolactone and enterodiol may protect against breast cancer)

Otsuka, M.; Kato, N.; Ichimura, T.; Abe, S.; Tanaka, Y.; Taniguchi, H.; Hoshida, Y.; Moriyama, M.; Wang, Y.; Shao, R.X.; Narayan, D.; Muroyama, R.; Kanai, F.; Kawabe, T.; Isobe, T.; Omata, M. Vitamin K2 binds 17beta-hydroxysteroid dehydrogenase 4 and modulates estrogen metabolism (2005), Life Sci., 76, 2473-2482.
Organisms: Homo sapiens
Natural substrates and products: estradiol-17beta + NAD+ -> estrone + NADH + H+ (vitamin K2 binds 17beta-hydroxysteroid dehydrogenase 4 and modulates estrogen metabolism. Vitamin K2 decreases the estradiol-17beta/estrone ratio in cells by 25%)
Source tissue: HEK-293T cell; Hep-G2 cell

Messinger, J.; Hirvelae, L.; Husen, B.; Kangas, L.; Koskimies, P.; Pentikaeinen, O.; Saarenketo, P.; Thole, H. New inhibitors of 17beta-hydroxysteroid dehydrogenase type 1 (2006), Mol. Cell. Endocrinol., 248, 192-198.
Organisms: Homo sapiens
Inhibitors (-): 3-(2-furylmethyl)-8-hydroxy-2-(2-phenylethyl)[1]benzothieno[2,3-d]pyrimidin-4(3H)-one (33% inhibition at 100 nM, 78% inhibition at 0.001 mM); 3-benzyl-2-(2-bromo-3,4,5-trimethoxyphenyl)-8-hydroxy[1]benzothieno[2,3-d]pyrimidin-4(3H)-one (87% inhibition at 100 nM, 95% inhibition at 0.001 mM. IC50: 5 nM); 3-benzyl-8-hydroxy-2-(2-methylprop-1-en-1-yl)[1]benzothieno[2,3-d]pyrimidin-4(3H)-one (82% inhibition at 100 nM, 97% inhibition at 0.001 mM); 3-benzyl-8-hydroxy-2-(2-thienyl)[1]benzothieno[2,3-d]pyrimidin-4(3H)-one (83% inhibition at 100 nM, 89% inhibition at 0.001 mM); 3-benzyl-8-hydroxy-2-(3,4,5-trimethoxyphenyl)[1]benzothieno[2,3-d]pyrimidin-4(3H)-one (94% inhibition at 100 nM, 99% inhibition at 0.001 mM. IC50: 5 nM); 3-benzyl-8-hydroxy-2-(3-methoxyphenyl)[1]benzothieno[2,3-d]pyrimidin-4(3H)-one (89% inhibition at 100 nM, 95% inhibition at 0.001 mM); 3-butyl-8-hydroxy-2-(3,4,5-trimethoxyphenyl)[1]benzothieno[2,3-d]pyrimidin-4(3H)-one (86% inhibition at 100 nM, 95% inhibition at 0.001 mM); 3-[(5-bromofuran-2-yl)methyl]-8-hydroxy-2-(3,4,5-trimethoxyphenyl)[1]benzothieno[2,3-d]pyrimidin-4(3H)-one (94% inhibition at 100 nM, 99% inhibition at 0.001 mM); 5-benzyl-3-(furan-2-ylmethyl)-8-hydroxy-2-(2-phenylethyl)[1]benzothieno[2,3-d]pyrimidin-4(3H)-one (5% inhibition at 100 nM, 26% inhibition at 0.001 mM); 5-butyl-3-(furan-2-ylmethyl)-8-hydroxy-2-(2-phenylethyl)[1]benzothieno[2,3-d]pyrimidin-4(3H)-one (9% inhibition at 100 nM, 27% inhibition at 0.001 mM); 6-butyl-3-(furan-2-ylmethyl)-8-hydroxy-2-(2-phenylethyl)[1]benzothieno[2,3-d]pyrimidin-4(3H)-one (52% inhibition at 100 nM, 81% inhibition at 0.001 mM); 8-hydroxy-3-(2-methylbutyl)-2-(3,4,5-trimethoxyphenyl)[1]benzothieno[2,3-d]pyrimidin-4(3H)-one (91% inhibition at 100 nM, 94% inhibition at 0.001 mM); 8-hydroxy-3-(2-methylpropyl)-2-(3,4,5-trimethoxyphenyl)[1]benzothieno[2,3-d]pyrimidin-4(3H)-one (93% inhibition at 100 nM, 98% inhibition at 0.001 mM)
IC50: 0.000005 mM for 3-benzyl-2-(2-bromo-3,4,5-trimethoxyphenyl)-8-hydroxy[1]benzothieno[2,3-d]pyrimidin-4(3H)-one (87% inhibition at 100 nM, 95% inhibition at 0.001 mM. IC50: 5 nM); 0.000005 mM for 3-benzyl-8-hydroxy-2-(3,4,5-trimethoxyphenyl)[1]benzothieno[2,3-d]pyrimidin-4(3H)-one (94% inhibition at 100 nM, 99% inhibition at 0.001 mM. IC50: 5 nM)

Purohit, A.; Tutill, H.J.; Day, J.M.; Chander, S.K.; Lawrence, H.R.; Allan, G.M.; Fischer, D.S.; Vicker, N.; Newman, S.P.; Potter, B.V.; Reed, M.J. The regulation and inhibition of 17beta-hydroxysteroid dehydrogenase in breast cancer (2006), Mol. Cell. Endocrinol., 248, 199-203.
Organisms: Homo sapiens
Natural substrates and products: estrone + NAD(P)H + H+ -> estradiol + NAD(P)+ (17beta-hydroxysteroid dehydrogenase has a pivotal role in regulating the synthesis of estradiol within breast tumours. 17beta-hydroxysteroid dehydrogenase activity contributes to the high estradiol concentrations found in most breast tumours)
Inhibitors (-): 16beta-m-pyridylmethylamidomethyl-2-methoxyoestrone (IC50: 0.00029 mM); 2-methoxyoestrone (IC50: 0.0024 mM); equilin (IC50: 0.0017 mM)
IC50: 0.00029 mM for 16beta-m-pyridylmethylamidomethyl-2-methoxyoestrone (IC50: 0.00029 mM); 0.0017 mM for equilin (IC50: 0.0017 mM); 0.0024 mM for 2-methoxyoestrone (IC50: 0.0024 mM)
Source tissue: T-47D cell (17beta-hydroxysteroid dehydrogenase has a pivotal role in regulating the synthesis of estradiol within breast tumours)

Allan, G.M.; Bubert, C.; Vicker, N.; Smith, A.; Tutill, H.J.; Purohit, A.; Reed, M.J.; Potter, B.V. Novel, potent inhibitors of 17beta-hydroxysteroid dehydrogenase type 1 (2006), Mol. Cell. Endocrinol., 248, 204-207.
Organisms: Homo sapiens
Substrates and products: estrone + NAD(P)H + H+ -> estradiol + NAD(P)+
Inhibitors (-): (6aS)-2-hydroxy-6a-methyl-N-(2-pyridin-3-ylethyl)-4b,5,6,6a,8,10,10a,10b,11,12-decahydronaphtho[2',1':4,5]indeno[1,2-c]pyrazole-9-carboxamide (0.01 mM, 99% inhibition, IC50: 0.0003 mM); (6aS)-2-hydroxy-6a-methyl-N-(pyridin-2-ylmethyl)-4b,5,6,6a,8,10,10a,10b,11,12-decahydronaphtho[2',1':4,5]indeno[1,2-c]pyrazole-9-carboxamide (0.01 mM, 93% inhibition, IC50: 0.00088 mM); (6aS)-2-hydroxy-6a-methyl-N-(pyridin-3-ylmethyl)-4b,5,6,6a,8,10,10a,10b,11,12-decahydronaphtho[2',1':4,5]indeno[1,2-c]pyrazole-9-carboxamide (0.01 mM, 92% inhibition, IC50: 0.00078 mM); (6aS)-2-hydroxy-6a-methyl-N-[(1-methyl-1H-pyrrol-2-yl)methyl]-4b,5,6,6a,8,10,10a,10b,11,12-decahydronaphtho[2',1':4,5]indeno[1,2-c]pyrazole-9-carboxamide (0.01 mM, 90% inhibition, IC50: 0.0023 mM); (6aS)-2-hydroxy-6a-methyl-N-[(5-methylpyrazin-2-yl)methyl]-4b,5,6,6a,8,10,10a,10b,11,12-decahydronaphtho[2',1':4,5]indeno[1,2-c]pyrazole-9-carboxamide (0.01 mM, 80% inhibition)
IC50: 0.0003 mM for (6aS)-2-hydroxy-6a-methyl-N-(2-pyridin-3-ylethyl)-4b,5,6,6a,8,10,10a,10b,11,12-decahydronaphtho[2',1':4,5]indeno[1,2-c]pyrazole-9-carboxamide (0.01 mM, 99% inhibition, IC50: 0.0003 mM); 0.00078 mM for (6aS)-2-hydroxy-6a-methyl-N-(pyridin-3-ylmethyl)-4b,5,6,6a,8,10,10a,10b,11,12-decahydronaphtho[2',1':4,5]indeno[1,2-c]pyrazole-9-carboxamide (0.01 mM, 92% inhibition, IC50: 0.00078 mM); 0.00088 mM for (6aS)-2-hydroxy-6a-methyl-N-(pyridin-2-ylmethyl)-4b,5,6,6a,8,10,10a,10b,11,12-decahydronaphtho[2',1':4,5]indeno[1,2-c]pyrazole-9-carboxamide (0.01 mM, 93% inhibition, IC50: 0.00088 mM); 0.0023 mM for (6aS)-2-hydroxy-6a-methyl-N-[(1-methyl-1H-pyrrol-2-yl)methyl]-4b,5,6,6a,8,10,10a,10b,11,12-decahydronaphtho[2',1':4,5]indeno[1,2-c]pyrazole-9-carboxamide (0.01 mM, 90% inhibition, IC50: 0.0023 mM)
Source tissue: T47D cell

Alho-Richmond, S.; Lilienkampf, A.; Waehaelae, K. Active site analysis of 17beta-hydroxysteroid dehydrogenase type 1 enzyme complexes with SPROUT (2006), Mol. Cell. Endocrinol., 248, 208-213.
Organisms: Homo sapiens
Natural substrates and products: estrone + NAD(P)H + H+ -> estradiol + NAD(P)+
Crystal structure: active site analysis of 17beta-hydroxysteroid dehydrogenase type 1 enzyme complexes (estradiol/NADP+, equilin/NADP+, dehydroepiandrosterone) using the SPROUT program

Poirier, D.; Chang, H.J.; Azzi, A.; Boivin, R.P.; Lin, S.X. Estrone and estradiol C-16 derivatives as inhibitors of type 1 17beta-hydroxysteroid dehydrogenase (2006), Mol. Cell. Endocrinol., 248, 236-238.
Organisms: Homo sapiens
Substrates and products: estrone + NAD(P)H + H+ -> estradiol-17beta + NAD(P)+
Inhibitors (-): 3-(2-furylmethyl)-8-hydroxy-2-(2-phenylethyl)[1]benzothieno[2,3-d]pyrimidin-4(3H)-one (33% inhibition at 100 nM, 78% inhibition at 0.001 mM); 3-benzyl-2-(2-bromo-3,4,5-trimethoxyphenyl)-8-hydroxy[1]benzothieno[2,3-d]pyrimidin-4(3H)-one (87% inhibition at 100 nM, 95% inhibition at 0.001 mM. IC50: 5 nM); 3-benzyl-8-hydroxy-2-(2-methylprop-1-en-1-yl)[1]benzothieno[2,3-d]pyrimidin-4(3H)-one (82% inhibition at 100 nM, 97% inhibition at 0.001 mM); 3-benzyl-8-hydroxy-2-(2-thienyl)[1]benzothieno[2,3-d]pyrimidin-4(3H)-one (83% inhibition at 100 nM, 89% inhibition at 0.001 mM); 3-benzyl-8-hydroxy-2-(3,4,5-trimethoxyphenyl)[1]benzothieno[2,3-d]pyrimidin-4(3H)-one (94% inhibition at 100 nM, 99% inhibition at 0.001 mM. IC50: 5 nM); 3-benzyl-8-hydroxy-2-(3-methoxyphenyl)[1]benzothieno[2,3-d]pyrimidin-4(3H)-one (89% inhibition at 100 nM, 95% inhibition at 0.001 mM); 3-butyl-8-hydroxy-2-(3,4,5-trimethoxyphenyl)[1]benzothieno[2,3-d]pyrimidin-4(3H)-one (86% inhibition at 100 nM, 95% inhibition at 0.001 mM); 3-[(5-bromofuran-2-yl)methyl]-8-hydroxy-2-(3,4,5-trimethoxyphenyl)[1]benzothieno[2,3-d]pyrimidin-4(3H)-one (94% inhibition at 100 nM, 99% inhibition at 0.001 mM); 5-benzyl-3-(furan-2-ylmethyl)-8-hydroxy-2-(2-phenylethyl)[1]benzothieno[2,3-d]pyrimidin-4(3H)-one (5% inhibition at 100 nM, 26% inhibition at 0.001 mM); 5-butyl-3-(furan-2-ylmethyl)-8-hydroxy-2-(2-phenylethyl)[1]benzothieno[2,3-d]pyrimidin-4(3H)-one (9% inhibition at 100 nM, 27% inhibition at 0.001 mM); 6-butyl-3-(furan-2-ylmethyl)-8-hydroxy-2-(2-phenylethyl)[1]benzothieno[2,3-d]pyrimidin-4(3H)-one (52% inhibition at 100 nM, 81% inhibition at 0.001 mM); 8-hydroxy-3-(2-methylbutyl)-2-(3,4,5-trimethoxyphenyl)[1]benzothieno[2,3-d]pyrimidin-4(3H)-one (91% inhibition at 100 nM, 94% inhibition at 0.001 mM); 8-hydroxy-3-(2-methylpropyl)-2-(3,4,5-trimethoxyphenyl)[1]benzothieno[2,3-d]pyrimidin-4(3H)-one (93% inhibition at 100 nM, 98% inhibition at 0.001 mM)
IC50: 0.000005 mM for 3-benzyl-2-(2-bromo-3,4,5-trimethoxyphenyl)-8-hydroxy[1]benzothieno[2,3-d]pyrimidin-4(3H)-one (87% inhibition at 100 nM, 95% inhibition at 0.001 mM. IC50: 5 nM); 0.000005 mM for 3-benzyl-8-hydroxy-2-(3,4,5-trimethoxyphenyl)[1]benzothieno[2,3-d]pyrimidin-4(3H)-one (94% inhibition at 100 nM, 99% inhibition at 0.001 mM. IC50: 5 nM)

Day, J.M.; Tutill, H.J.; Newman, S.P.; Purohit, A.; Lawrence, H.R.; Vicker, N.; Potter, B.V.; Reed, M.J. 17beta-Hydroxysteroid dehydrogenase type 1 and type 2: association between mRNA expression and activity in cell lines (2006), Mol. Cell. Endocrinol., 248, 246-249.
Organisms: Homo sapiens
Natural substrates and products: estrone + NAD(P)H + H+ -> estradiol + NAD(P)+
Source tissue: HEK-293-EBNA cell (transfected with type 1 cDNA, high activity); JEG-3 cell (high activity); MCF-7 cell (MCF-7.8H cell derived from MCF-7 via transfection, high enzyme activity); MDA-MB-231 cell (weak activity); T-47D cell (high activity)

Lin, S.X.; Shi, R.; Qiu, W.; Azzi, A.; Zhu, D.W.; Dabbagh, H.A.; Zhou, M. Structural basis of the multispecificity demonstrated by 17beta-hydroxysteroid dehydrogenase types 1 and 5 (2006), Mol. Cell. Endocrinol., 248, 38-46.
Organisms: Homo sapiens
Substrates and products: dehydroepiandrosterone + NADP+ -> ?; dihydrotestosterone + NAD(P)H + H+ -> androstane-3beta,17beta-diol + NAD(P)+; estrone + NAD(P)H + H+ <=> estradiol-17beta + NAD(P)+
KM: 0.00003 mM for estrone (wild-type enzyme); 0.0003 mM for estrone (mutant enzyme L149V); 0.0043 mM for dihydrotestosterone (mutant enzyme L149V); 0.0046 mM for estradiol-17beta (wild-type enzyme); 0.01 mM for estradiol-17beta (mutant enzyme L149V); 0.0172 mM for dehydroepiandrosterone (mutant enzyme L149V); 0.033 mM for dihydrotestosterone (wild-type enzyme); 0.045 mM for dehydroepiandrosterone (wild-type enzyme)
kcat: 0.12 s-1 for dehydroepiandrosterone (mutant enzyme L149V); 0.16 s-1 for dehydroepiandrosterone (wild-type enzyme); 0.24 s-1 for estradiol-17beta (mutant enzyme L149V); 0.26 s-1 for estrone (mutant enzyme L149V); 0.33 s-1 for dihydrotestosterone (wild-type enzyme); 0.34 s-1 for dihydrotestosterone (mutant enzyme L149V); 4.4 s-1 for estradiol-17beta (wild-type enzyme); 5.8 s-1 for estrone (wild-type enzyme)
Source tissue: placenta

Luu-The, V.; Tremblay, P.; Labrie, F. Characterization of type 12 17beta-hydroxysteroid dehydrogenase, an isoform of type 3 17beta-hydroxysteroid dehydrogenase responsible for estradiol formation in women (2006), Mol. Endocrinol., 20, 437-443.
Organisms: Homo sapiens
Natural substrates and products: estrone + NAD(P)H + H+ -> estradiol + NAD(P)+ (type 12 17beta-hydroxysteroid dehydrogenase plays a role in estrogen formation. Type 12 17beta-hydroxysteroid dehydrogenase is the major estrogenic 17beta-HSD responsible for the conversion of estrone to estradiol in women, especially in the ovary, the predominant source of estrogens before menopause)
KM: 0.0035 mM for estrone (type 12 17beta-hydroxysteroid dehydrogenase)
Source tissue: HEK-293 cell (stable expressing 17beta-HSD12); mammary gland; ovary (type 12 17beta-hydroxysteroid dehydrogenase is most highly expressed in ovary and mammary gland)

Nagayoshi, Y.; Ohba, T.; Yamamoto, H.; Miyahara, Y.; Tashiro, H.; Katabuchi, H.; Okamura, H. Characterization of 17beta-hydroxysteroid dehydrogenase type 4 in human ovarian surface epithelial cells (2005), Mol. Hum. Reprod., 11, 615-621.
Organisms: Homo sapiens
Natural substrates and products: estradiol-17beta + NAD(P)+ -> estrone + NAD(P)H + H+ (17beta-HSD4 is involved in etsrogen inactivation and may protect against an excessive accumulation of E2 in human ovarian epithelial cells)
Source tissue: epithelium (ovarian surface epithelial cell); ovary (ovarian surface epithelial cell)

Kristan, K.; Krajnc, K.; Konc, J.; Gobec, S.; Stojan, J.; Lanisnik Rizner, T. Phytoestrogens as inhibitors of fungal 17beta-hydroxysteroid dehydrogenase (2005), Steroids, 70, 626-635.
Organisms: Curvularia lunata
Substrates and products: 17beta-hydroxyestra-4-en-3-one + NADP+ <=> estra-4-en-3,17-dione + NADPH + H+
Inhibitors (-): 3,5,7,4'-tetrahydroxyflavone (IC50 between 0.001 and 0.005 mM, reduction of estra-4-en-3,17-dione); 3,7-dihydroxyflavone (IC50 below 0.001 mM, oxidation of 17beta-hydroxyestra-4-en-3-one); 3-hydroxyflavone (IC50 below 0.001 mM, oxidation of 17beta-hydroxyestra-4-en-3-one; IC50 between 0.001 and 0.005 mM, reduction of estra-4-en-3,17-dione); 5,7-dihydroxyflavone (IC50 below 0.001 mM, oxidation of 17beta-hydroxyestra-4-en-3-one); 5-hydroxyflavone (IC50 below 0.001 mM, oxidation of 17beta-hydroxyestra-4-en-3-one); 5-methoxyflavone (IC50 between 0.001 and 0.005 mM, reduction of estra-4-en-3,17-dione); coumestrol (IC50 between 0.001 and 0.005 mM, reduction of estra-4-en-3,17-dione)
IC50: 0.001 mM for 5,7-dihydroxyflavone (IC50 below 0.001 mM, oxidation of 17beta-hydroxyestra-4-en-3-one); 0.001 mM for 3-hydroxyflavone (IC50 below 0.001 mM, oxidation of 17beta-hydroxyestra-4-en-3-one); 0.001 mM for 5-hydroxyflavone (IC50 below 0.001 mM, oxidation of 17beta-hydroxyestra-4-en-3-one); 0.001 mM for 3,7-dihydroxyflavone (IC50 below 0.001 mM, oxidation of 17beta-hydroxyestra-4-en-3-one); 0.001-0.005 mM for 3-hydroxyflavone (IC50 between 0.001 and 0.005 mM, reduction of estra-4-en-3,17-dione); 0.001-0.005 mM for coumestrol (IC50 between 0.001 and 0.005 mM, reduction of estra-4-en-3,17-dione); 0.001-0.005 mM for 5-methoxyflavone (IC50 between 0.001 and 0.005 mM, reduction of estra-4-en-3,17-dione); 0.001-0.005 mM for 3,5,7,4'-tetrahydroxyflavone (IC50 between 0.001 and 0.005 mM, reduction of estra-4-en-3,17-dione)

Kristan, K.; Deluca, D.; Adamski, J.; Stojan, J.; Rizner, T.L. Dimerization and enzymatic activity of fungal 17beta-hydroxysteroid dehydrogenase from the short-chain dehydrogenase/reductase superfamily (2005), BMC Biochem., 6, 28.
Organisms: Curvularia lunata
Reaction and mechanism: 17beta-estradiol + NAD(P)+ = estrone + NAD(P)H + H+ (structure-function analysis, dimerization is crucial for catalytic activity)
Natural substrates and products: 4-estrene-3,17-dione + NADPH <=> 4-estrene-17beta-ol-3-one + NADP+; estrone + NADPH <=> 17beta-estradiol + NADP+
Cofactors: NADP+ (dependent on); NADPH (dependent on)
KM: 0.00006 mM for NADP+ (pH 8.0, 25°C, wild-type enzyme); 0.0046 mM for NADP+ (pH 8.0, 25°C, mutant H111A); 0.0065 mM for NADPH (pH 8.0, 25°C, wild-type enzyme); 0.0506 mM for NADPH (pH 8.0, 25°C, mutant H111A)
kcat: 0.65 s-1 for NADP+ (pH 8.0, 25°C, wild-type enzyme); 0.9 s-1 for NADP+ (pH 8.0, 25°C, mutant H111A); 2.4 s-1 for NADPH (pH 8.0, 25°C, mutant H111A); 3.8 s-1 for NADPH (pH 8.0, 25°C, wild-type enzyme)
Variants: H111A (site-directed mutagenesis, the mutant is dimeric like the wild-type enzyme, inactive mutant); H111L (site-directed mutagenesis, the mutation renders the enzyme monomeric, inactive mutant); R129D (site-directed mutagenesis, the mutation renders the enzyme monomeric, the mutant shows reduced activity compared to the wild-type enzyme)
Subunits: dimer (wild-type 17beta-HSD and mutant H111A); monomer (mutants R129D and H111L, the monomeric enzymes are catalytically inactive); the enzyme functions as dimer or tetramer, but is a dimer under native conditions, secondary structure analysis of wild-type and mutant enzymes, and structure-function analysis, residues involved in dimerization or oligomerization of the enzyme via salt bridges or hydrophobic interactions, overview; tetramer
pH optimum: 8 (assay at)
Temperature optimum: 25 °C (assay at)
Thermal stability: denaturation of monomeric enzyme at higher temperatures
Cloning: expression of GST-tagged wild-type and mutant enzymes in Escherichia coli strain JM107
Purification: recombinant GST-tagged wild-type and mutant enzymes from Escherichia coli strain JM107 by glutathione affinity chromatography

Pelletier, G.; Van, L.; Li, S.; Labrie, F. Localization of type 8 17beta-hydroxysteroid dehydrogenase mRNA in mouse tissues as studied by in situ hybridization (2005), J. Histochem. Cytochem., 53, 1257-1271.
Organisms: Mus musculus
Natural substrates and products: estrone + NADPH -> 17beta-estradiol + NADP+ (type 8 17beta-HSD can downregulate 17beta-estradiol levels in a large variety of tissues)
Substrates and products: estrone + NADPH -> 17beta-estradiol + NADP+ (type 8 17beta-HSD is substrate-specific)
Cofactors: NADPH
Source tissue: adrenal gland (in the three zones of the cortex, not in the medulla); corpus luteum; epithelial cell; kidney (epithelial cells of proximal convoluted tubules); liver (all hepatocytes); lung (bronchial epithelial cells and walls of pulmonary arteries); mammary gland (ductal epithelial cells and stromal cells); tissue distribution, in situ hybridization, overview; ovarian follicle; pituitary gland (in three lobes); prostate gland (epithelial cells of the acini and stromal cells); uterus (in epithelial, luminal and glandular, and in stromal cells)

Enzyme: EC 1.1.1.62: 17beta-estradiol 17-dehydrogenase.
Tremblay 2005, Names used: 17beta-HSD; type 1 17beta-hydroxysteroid dehydrogenase
Fischer 2005, Names used: 17beta-hydroxysteroid dehydrogenase type 1
Poirier 2005, Names used: type 1 17beta-HSD; type 1 17beta-hydroxysteroid dehydrogenase
Song 2006, Names used: 17beta-HSD type 1; 17beta-HSD type 12; 17beta-HSD type 7; 17beta-hydroxysteroid dehydrogenase type 1; 17beta-hydroxysteroid dehydrogenase type 12; 17beta-hydroxysteroid dehydrogenase type 7
Pelletier 2005a, Protein: Hsd17b7 (O88736)
Pelletier 2005a, Names used: type 7 17beta-hydroxysteroid dehydrogenase
Liu 2005, Protein: Q5MGS6
Liu 2005, Names used: 17beta-HSD7 2; form 2 type 7 17beta-hydroxysteroid dehydrogenase
Brooks 2005, Names used: 17beta-HSD type 1
Otsuka 2005, Names used: 17beta-HSD4; 17beta-hydroxysteroid dehydrogenase 4
Messinger 2006, Protein: HSD17B1 (P14061)
Messinger 2006, Names used: 17beta-hydroxysteroid dehydrogenase type 1; 17betaHSD1
Purohit 2006, Names used: 17beta-HSD1; 17beta-hydroxysteroid dehydrogenase
Allan 2006, Protein: HSD17B1 (P14061)
Allan 2006, Names used: 17beta-hydroxysteroid dehydrogenase type 1
Alho-Richmond 2006, Protein: HSD17B1 (P14061)
Alho-Richmond 2006, Names used: 17beta-HSD1; 17beta-hydroxysteroid dehydrogenase type 1
Poirier 2006, Protein: HSD17B1 (P14061)
Day 2006, Names used: 17beta-HSD1; 17beta-hydroxysteroid dehydrogenase type 1
Lin 2006, Names used: 17beta-HSD1; 17beta-hydroxysteroid dehydrogenase types 1
Luu-The 2006, Protein: HSD17B12 (Q53GQ0)
Luu-The 2006, Names used: 17beta-HSD12; type 12 17beta-hydroxysteroid dehydrogenase
Nagayoshi 2005, Names used: 17beta-HSD4; 17beta-hydroxysteroid dehydrogenase type 4
Kristan 2005b, Names used: 17beta-HSD; the enzyme belongs to the short-chain dehydrogenase/reductase superfamily
Pelletier 2005b, Protein: adult C57BL6 mice
Pelletier 2005b, Names used: type 8 17beta-HSD; type 8 17beta-hydroxysteroid dehydrogenase